Regulon: BH1250 regulon
Species: Bacillus clausii KSM-K16
Database: RegPrecise 3
Biological process: Sugar utilization
Regulator family: LacI
Regulator locus tag: ABC1572
Regulog: BH1250 - Bacillales
Regulator type: Transcription factor
Regulation mode: repressor
Size: 6 genes in 2 operons
Method: comparative genomics reconstruction; positions are relative to the first gene's start codon

Regulated operons:
Operon BH1250-BH1247-ABC1574
  Site: AAATGAGAACGTTTTCAATA at -33 (score 5.9)
  BH1250 (ABC1572): Predicted sugar utilization transcriptional regulator, LacI family
  BH1247 (ABC1573): Conserved hypothetical protein
  ABC1574: Myo-inositol 2-dehydrogenase 1 (EC 1.1.1.18)
Operon BH1249-BH1248-ABC0797
  Site: ATATGAGATCGATCTCAGAG at -31 (score 4.9)
  BH1249 (ABC0795): Inosose isomerase (EC 5.3.99.-)
  BH1248 (ABC0796): Myo-inositol 2-dehydrogenase 1 (EC 1.1.1.18)
  ABC0797: Inosose dehydratase (EC 4.2.1.44)
